AMP biosynthesis via salvage pathway in Caulobacter sp. (strain K31)

Class: Purine metabolism

Sub-pathway: AMP from ADP
Step 1 of 1: Adenylate kinase, gene adk (Caul_1635), UniProt B0T2E3, EC 2.7.4.3
  AMP + ATP = 2 ADP [RHEA:12973]
  Location: Cytoplasm
  Evidence for the pathway: by sequence model
